Class: protein

Members:
- regulator of G-protein signaling 6: RGS6 (regulator of G protein signaling 6)
- regulator of G-protein signaling 7: RGS7 (regulator of G protein signaling 7)
- regulator of G-protein signaling 9: RGS9 (regulator of G protein signaling 9)
- regulator of G-protein signaling 11: RGS11 (regulator of G protein signaling 11)

Target family: R7 family